Automatic matches of the figure's words to Homo sapiens gene names (unchecked): TCF15, MET, RLN3, SLC51A

Caption: The complexity of the carbon assimilation metabolic pathway of cassava based on reaction-enzyme association. (a) The schematic of relationship among annotated enzymatic proteins (P), enzymes (EC), enzymatic reactions (RXN), and metabolites (MET); (b) Examples of the reaction-enzyme association in MeRecon; (c) The relationship between enzymes (EC numbers) and reactions in MeRecon, represented as nodes and edges. Nodes consist of enzymes (circles) and enzymatic reactions (rectangles), and the edges between the nodes represent reaction-enzyme association of each metabolic reaction. Size of enzyme nodes represents node degree, and the number of enzymatic reactions catalyzed by that enzyme. AMI - amino acid biosynthesis, CAL - Calvin cycle, CEL - cell wall biosynthesis, FAT - fatty acid biosynthesis, NUC - nucleotide biosynthesis, RES – respiration, STA - starch biosynthesis, and SUC - sucrose biosynthesis.
Paper: Unlocking conserved and diverged metabolic characteristics in cassava carbon assimilation via comparative genomics approach. Wanatsanan Siriwat, et al. Sci Rep. 2018;8:16593. PMC6226483, F4
Pathway figure: The complexity of the carbon assimilation metabolic pathway of cassava based on reaction-enzyme association
